Possible Homo sapiens genes, matched automatically to the figure's text: CTNNB1, TCF4, APC

Caption: Proposed cross-regulation of TRα1 and Wnt effectors in normal intestine and in tumors. In physiological conditions (Wild Type panel), TRα1 binding on TREs regulates in a positive manner the expression and stabilization of β-catenin, then contributing to maintain epithelial homeostasis. In vil-TRα1 mice, the levels of stabilized β-catenin are increased leading to WNT activation and hyper-proliferation. In vil-TRα1/Apc mice, the stronger β-catenin stabilization and Tcf4 overexpression might induce a competitive shift in TRα1 binding from TREs to WREs. We can speculate that this mechanism is one of the factors responsible for the activation and/or the acceleration of the tumorigenic process dependent upon TRα1-up regulation. TREs, Thyroid hormone response elements; WREs, WNT response elements. Solid arrows indicate genomic actions; dotted lines represent (i) the β-catenin translocation from cytoplasm to nucleus and (ii) the speculative model of TRα1 shift from TRE to WRE. Thickness of the solid arrows indicates an increased level of transcriptional activity. Double black arrows indicate crypt width in WT and vil-TRα1 intestinal sections or the size of the altered mucosa in vil-TRα1/Apc tumor.
Paper: Thyroid Hormone Nuclear Receptor TRα1 and Canonical WNT Pathway Cross-Regulation in Normal Intestine and Cancer. Maria Sirakov, et al. Front Endocrinol (Lausanne). 2021;12:725708. PMC8705541, F2
Pathway figure: Thyroid Hormone Nuclear Receptor TRA1 and Canonical WNT Pathway Cross-Regulation in Normal Intestine and Cancer
